Relations of Homo sapiens PPP1R3C in Comparative Toxicogenomics Database, through Pathway Commons
This database curates links between chemicals and genes. Its gene-to-gene pairs are inferred by rule, often only because both genes are linked to the same chemical, so the cited papers may not show a direct effect.

PPP1R3C has its expression controlled by AGT; NOG [PMID 27188386]; TGFB1 [PMID 30165855].
PPP1R3C is affected by (+)-catechin [PMID 24763279]; 17beta-estradiol [PMID 19619570, 21185374, 30165855, 31614463, 35192832]; 2,3,7,8-tetrachlorodibenzodioxine [PMID 19619570, 19933214, 20106945, 21215274, 28213091, 32553695]; 2-methylcholine [PMID 21179406]; 4-hydroxyphenyl retinamide [PMID 15958647]; 5-aza-2'-deoxycytidine [PMID 18803327]; 8-Br-cAMP [PMID 20147733]; CGP 52608 [PMID 28238834]; Copper [PMID 24690739]; Dasatinib [PMID 20579391]; Lactic Acid [PMID 30851411]; N(alpha)-methyl-L-tryptophan [PMID 31054353]; Rosiglitazone [PMID 25572481]; S-(1,2-dichlorovinyl)-L-cysteine [PMID 33725128]; Silver [PMID 26551752]; Tungsten carbide [PMID 20105288]; aflatoxin B1 [PMID 20106945, 27153756]; all-trans-retinoic acid [PMID 16249480, 23724009]; amphotericin B [PMID 28534445]; aristolochic acid A [PMID 33212167]; atazanavir sulfate [PMID 33819548]; atrazine [PMID 22378314]; avobenzone [PMID 31016361]; azathioprine [PMID 22623647]; benzo[a]pyrene [PMID 15034205, 15894712, 21632981, 22228805, 26238291, 27901495 and 1 more].
PPP1R3C is affected by benzo[a]pyrene diol epoxide I [PMID 19150397]; bis(2-ethylhexyl) phthalate [PMID 31163220]; bisphenol A [PMID 25181051, 29275510, 30903817, 32145629, 36737804]; cannabidiol [PMID 26504004]; chenodeoxycholic acid [PMID 33819548]; chloropicrin [PMID 26352163]; cisplatin [PMID 27392435]; clothianidin [PMID 29044138]; cobalt atom [PMID 20105288]; cobalt dichloride [PMID 19376846, 20105288, 24386269]; copper(II) sulfate [PMID 19549813]; crocidolite asbestos [PMID 25351596]; cyclosporin A [PMID 19770486, 20106945, 25562108, 33819548, 34681664]; deoxycholic acid [PMID 33819548]; dexamethasone [PMID 25047013]; dioxygen [PMID 20042640, 20880076, 26516004]; disulfiram [PMID 24690739]; dorsomorphin [PMID 27188386]; entinostat [PMID 27188386]; formaldehyde [PMID 27905399]; genistein [PMID 22228119]; glycochenodeoxycholic acid [PMID 33819548]; glycocholic acid [PMID 33819548]; glycodeoxycholic acid [PMID 33819548]; hydrogen peroxide [PMID 23410634].
PPP1R3C is affected by lead(0) [PMID 28903495]; menadione [PMID 23410634]; methotrexate [PMID 24449571]; methylarsonous acid [PMID 23487506]; methylisothiazolinone [PMID 31629900]; methylmercury chloride [PMID 28001369]; methylparaben [PMID 31745603]; nefazodone [PMID 33819548]; nickel atom [PMID 25583101]; nickel dichloride [PMID 21455298]; obeticholic acid [PMID 27939613]; paracetamol [PMID 21420995, 33387578, 33819548]; phenylmercury acetate [PMID 26272509, 27188386]; quercetin [PMID 21632981]; quinolin-8-ol [PMID 21632981]; silicon dioxide [PMID 25351596, 25895662]; sulforaphane [PMID 31838189]; sunitinib [PMID 31533062]; tartrazine [PMID 33819548]; tert-butyl hydroperoxide [PMID 15336504, 23410634]; testosterone [PMID 33359661]; thapsigargin [PMID 22378314]; trichostatin A [PMID 15901671, 18803327, 24935251]; triclosan [PMID 29596926, 30510588, 34681664]; tunicamycin [PMID 22378314].
PPP1R3C is affected by valproic acid [PMID 15901671, 24383497, 24935251, 25979313, 28001369, 29154799]; valsartan [PMID 19225232]; zinc sulfate [PMID 16330358].
PPP1R3C is in a complex with RORA.